Enzyme class EC 3.1.24.-: Hydrolases > Acting on ester bonds > Site specific endodeoxyribonucleases: cleavage is not sequence specific

Members:

- EC 3.1.24.1: Transferred entry: 3.1.21.3 (type I site-specific deoxyribonuclease)
- EC 3.1.24.2: Transferred entry: 3.1.21.3 (type I site-specific deoxyribonuclease)
- EC 3.1.24.3: Transferred entry: 3.1.21.5 (type III site-specific deoxyribonuclease)
- EC 3.1.24.4: Transferred entry: 3.1.21.5 (type III site-specific deoxyribonuclease)
